One subsystem of iECED1_1282, a genome-scale metabolic model of Escherichia coli ED1a: 9 reactions and 8 genes.

reaction | equation | compartment | EC | gene rule | PMID
Aminoacetone:oxygen oxidoreductase(deaminating)(flavin-containing) | Aminoacetone + H2O + O2 → Hydrogen peroxide + Methylglyoxal + Ammonium | cytosol | 1.4.3.4, 1.4.3.21, 1.4.3.6 | - | -
Aldose reductase (methylglyoxal) | H+ + Methylglyoxal + Nicotinamide adenine dinucleotide phosphate - reduced → Acetol cytosol + Nicotinamide adenine dinucleotide phosphate | cytosol | 1.1.1.- | dkgA [ECED1_3662] or dkgB [ECED1_0212] or yeaE [ECED1_1986] or yghZ [ECED1_3652] | -
Glyoxalase III | H2O + Methylglyoxal → H+ + D-Lactate | cytosol | 4.2.1.130 | - | -
D-Lactaldehyde:NAD+ 1-oxidoreductase | H+ + Methylglyoxal + Nicotinamide adenine dinucleotide - reduced → D-Lactaldehyde + Nicotinamide adenine dinucleotide | cytosol | 1.1.1.79, 1.1.1.78 | gldA [ECED1_4651] | -
Lacaldehyde reductase (R-propane-1,2-diol forming) | H+ + D-Lactaldehyde + Nicotinamide adenine dinucleotide - reduced ⇌ (R)-Propane-1,2-diol + Nicotinamide adenine dinucleotide | cytosol | 1.1.1.77 | - | -
L-Lactaldehyde:NADP+ 1-oxidoreductase | H+ + Methylglyoxal + Nicotinamide adenine dinucleotide phosphate - reduced → L-Lactaldehyde + Nicotinamide adenine dinucleotide phosphate | cytosol | 1.1.1.283, 1.2.1.49 | - | -
Lactoylglutathione lyase | Reduced glutathione + Methylglyoxal → (R)-S-Lactoylglutathione | cytosol | 4.4.1.5 | gloA [ECED1_1851] | -
Hydroxyacylglutathione hydrolase | H2O + (R)-S-Lactoylglutathione → Reduced glutathione + H+ + D-Lactate | cytosol | 3.1.2.6 | gloB [ECED1_0217] | -
Methylglyoxal synthase | Dihydroxyacetone phosphate → Methylglyoxal + Phosphate | cytosol | 4.2.3.3 | mgsA [ECED1_0986] | -

Subsystem: Methylglyoxal Metabolism